Increase, Opening of voltage-dependent calcium channel leads to Decrease, Cuticular chitin content
Key event relationship 1747, AOP-Wiki
Upstream event: Increase, Opening of voltage-dependent calcium channel
Downstream event: Decrease, Cuticular chitin content

Part of:
- Sulfonylureareceptor binding leading to mortality (AOP 361)